Phosphoheptose isomerase (gmhA, b0222, UniProt P63224); also called Sedoheptulose 7-phosphate isomerase

Organism: Escherichia coli K-12 MG1655
EC: 5.3.1.28
Location: Cytoplasm
General function: Involved in D-sedoheptulose 7-phosphate isomerase activity
Specific function: Catalyzes the isomerization of sedoheptulose 7-phosphate in D-glycero-D-manno-heptose 7-phosphate

Reactions:
Sedoheptulose 7-phosphate <=> D-glycero-beta-D-manno-Heptose 7-phosphate
Sedoheptulose 7-phosphate <=> D-glycero-alpha-D-manno-Heptose 7-phosphate

Pathways:
Lipopolysaccharide biosynthesis (PW000831)

Metabolites:
D-glycero-beta-D-manno-heptose 7-phosphate; D-Glycero-D-manno-heptose 7-phosphate; D-Sedoheptulose 7-phosphate

Gene Ontology:
Component: cell part; cytoplasm; intracellular part
Function: binding; carbohydrate binding; catalytic activity; D-sedoheptulose 7-phosphate isomerase activity; intramolecular transferase activity; intramolecular transferase activity, phosphotransferases; isomerase activity; sugar binding
Process: carbohydrate metabolic process; lipopolysaccharide core region biosynthetic process; metabolic process; oligosaccharide biosynthetic process; oligosaccharide metabolic process; primary metabolic process

References:
PMID 9278503, PMID 8631969, PMID 16738553, PMID 11751812, PMID 12045108, PMID 12101286